laf177-laf317 complex
Homo sapiens, CORUM

The phosphatase activity of the laf177–laf331 and laf177–laf317 complexes was found to be lower than that of laf177 (PMID:22036712). LAF177 (O95278-7) and LAF317 (O95278-2) are splice variants of EPM2A.

Purification: pull down
Reference: PMID 22036712

Subunits (1):
- EPM2A (EPM2A glucan phosphatase, laforin): Laforin
